Pathway figure: Paracetamol in the home treatment of early COVID‐19 symptoms: A possible foe rather than a friend for elderly patients?
Paper: Paracetamol in the home treatment of early COVID‐19 symptoms: A possible foe rather than a friend for elderly patients?. Sergio Pandolfi, et al. J Med Virol. 2021 Oct;93(10):5704-5706. PMC8426871, F1

Caption: Cartoon showing the possible mechanism of exacerbation of GSH depletion in subjects infected with SARS‐CoV‐2 by paracetamol. As explained in the text, SARS‐CoV‐2 negatively affects the serine pathway leading to cystathionine synthesis and the uptake of folate, dysregulating the one‐carbon metabolism. Folate can be reduced to tetrahydrofolate (THF) and then converted to 5‐methyl THF, whereas a reaction catalyzed by methionine synthetase, transfers the methyl group of 5‐methyl‐THF to homocysteine, generating methionine. SARS‐COV‐2 impairs also other thiolic‐exchanging pathways, such as Cys. On the other hand, paracetamol can inhibit the serine pathway and the sulfur amino acid pathway (see Mast C, Dardevet D, Papet I. Impact of medication on protein and amino acid metabolism in the elderly: the sulfur amino acid and paracetamol case. Nutr Res Rev. 2018 Dec;31(2):179‐192.) and also GSH reductase (see Rousar T, Pařík P, Kucera O, Bartos M, Červinková Z. Glutathione reductase is inhibited by acetaminophen‐glutathione conjugate in vitro. Physiol Res. 2010;59(2):225‐232.). Arrows with red circle and minus sign = inhibition. BHMT, betaine homocysteine methyltransferase; GSH, glutathione; GSSG, oxidized GSH; SAH, S‐adenosyl homocysteine; SAM, S‐adenosylmethionine; SARS‐CoV‐2, severe acute respiratory syndrome coronavirus 2
